MNXR181891: aldehyde dehydrogenase [NAD(P)+]

Reaction: neoabietadienal + NADP(+) + H2O = NADPH + all-cis-8,11,14,17-icosatetraenoic acid
Not balanced or not checked.
EC numbers: 1.2.1.5 (aldehyde dehydrogenase [NAD(P)(+)])

The same reaction in each source database:
- ModelSEED rxn36580 (aldehyde dehydrogenase [NAD(P)+]; ALDEHYDE-DEHYDROGENASE-NADORNOP+-RXN.c.metaexp.CPD-8121_CPD-8711_NADP_NADPH; ALDH; aldehyde:NAD(P)+ oxidoreductase): H2O + NADP + neoabietadienal = NADPH + eicosatetraenoate
